7-cyano-7-deazaguanine biosynthesis in Escherichia coli O127:H6 (strain E2348/69 / EPEC)

Class: Purine metabolism

Member: 7-cyano-7-deazaguanine synthase, gene queC (E2348C_0379), UniProt B7UJR7, EC 6.3.4.20
  7-carboxy-7-carbaguanine + NH4(+) + 2 ATP => 7-cyano-7-carbaguanine + 2 AMP + 2 diphosphate + 2 H(+) [RHEA:27982]
  7-carboxy-7-carbaguanine + ATP + H(+) => 7-carboxyadenylyl-7-carbaguanine + diphosphate [RHEA:85175]
  7-carboxyadenylyl-7-carbaguanine + NH4(+) => 7-amido-7-carbaguanine + AMP + 2 H(+) [RHEA:85179]
  7-amido-7-carbaguanine + ATP => 7-iminomethyladenylyl-7-carbaguanine + diphosphate [RHEA:85183]
  7-iminomethyladenylyl-7-carbaguanine => 7-cyano-7-carbaguanine + AMP + H(+) [RHEA:85187]
  Cofactors: Zn(2+)
  Evidence for the pathway: by sequence model
